KAT8
Type: protein
Organism: Homo sapiens
Identifier: Q9H7Z6
Protein name: Histone acetyltransferase KAT8

Targets:
KAT8 destabilizes FASN by acetylation. PMID 27758890
KAT8 is a component of MSL acetyltransferase (complex). PMID 16227571
KAT8 is a component of NSL histone acetyltransferase (complex). PMID 20018852